Ortholog: SH3-domain binding protein 1
KEGG ortholog K20652
Symbol: SH3BP1, ARHGAP43

Functional classification:
* KEGG Orthology (KO) > Brite Hierarchies > Protein families: genetic information processing > Membrane trafficking
* Membrane trafficking > Others > Rho GTPase associated proteins > Rho GTPase-activating proteins

Genes in model organisms:
* Homo sapiens (human): SH3BP1
* Mus musculus (house mouse): Sh3bp1
* Rattus norvegicus (rat): Sh3bp1
* Danio rerio (zebrafish): sh3bp1

Cross-references:
* GO: 0017124 0005096

References:
* Zhang B and Zheng Y. Regulation of RhoA GTP hydrolysis by the GTPase-activating proteins p190, p50RhoGAP, Bcr, and 3BP-1. Biochemistry 37:5249-57 (1998) PMID:9548756
